Organism: Homo sapiens

Receptors in cell-cell communication lists:
PRLHR (Prolactin-releasing peptide receptor): listed by CellChatDB (via LIANA), CellChatDB v2, CellPhoneDB (via LIANA), CellPhoneDB v5, CellTalkDB, Cellinker (via LIANA), ConnectomeDB2025, Guide to Pharmacology (via LIANA), HPMR (via LIANA), LIANA consensus, LRdb, NicheNet v1, NicheNet v2, OmniPath ligrecextra, Pavlicev 2017, Qiao 2014, Ramilowski 2015, connectomeDB2020, iTALK; [this ligand] signalling; secreted signaling; KEGG: hsa04080; Signaling by Prolactin; ligand-receptor; secreted ligand; literature supported; stimulation; PMID 11030716, 12606605, 9607765, 10475064
NPFFR1 (Neuropeptide FF receptor 1): listed by ConnectomeDB2025; PMID 23911743
NPFFR2 (Neuropeptide FF receptor 2): listed by ConnectomeDB2025; PMID 23911743

Ligand: PRLH
Protein name: Prolactin-releasing peptide